Atg_stress_v10 (GINsim logical model, repository saran-pankaew/autophagy) (part 1 of 2)


Species
- Apoptosis: levels 0-1. Ok
- Proliferation: levels 0-1
- O_stress: levels 0-1; fixed
- Growth_factor: levels 0-1; fixed
- TNF_receptor and trail receptor: symbol TNF_R_or_DR; levels 0-1; fixed
- AA_Starvation: levels 0-1; fixed
- Nrf2: symbol NFE2L2; levels 0-1. NFE2L2   Keap1 [1,max] ; negative Fact : Direct interaction between Nrf2 and Keap1. Interaction leads to ubiquitination and degradation of Nrf2. Organism : N/A Personnal comment : A lot of diverse experimental data comfirm this interaction. Confidence : 9.9/10  GSK-3 [1,max] ; negative β-TrCP [1,max] ; negative SCF_C [1,max] ; negative Fact : Nrf2 est phosphorilé par GSK-3, ce qui permet sa dégradation par le complexe B-TrCP+SCF_E3. Tout cela indépendament de Keap1. Organism : HEK293 Confidence : 8/10  "SCF/{beta}-TrCP promotes glycogen synthase kinase 3-dependent degradation of the Nrf2 trans
- Keap1: symbol KEAP1; levels 0-1. KEAP1   p21 [1,max] ; negative Fact : p21 interact with Nrf2 DLG domain, partially disrupting its association with Keap1, hence preventing the ubiquitination of Nrf2 and upregulating it. Confidence : 8/10  "Direct interaction between Nrf2 and p21(Cip1_WAF1) upregulates the Nrf2-mediated antioxidant response" "PGAM5 tethers a ternary complex containing Keap1 and Nrf2 to mitochondria." PMID : 18387606  p62 [1,max] ; negative Fact : p62 interact with Keap1 through its KIR motif. This interaction competitively disrupt the Keap1/Nrf2 interaction. Increase in p62 leads to stabilization of Nrf2. Conf
- GSK-3: symbol GSK3A; levels 0-1. GSK3A   Akt [1,max] ; negative S6K [1,max] ; negative "The PTEN-PI3K pathway: of feedbacks and cross-talks" PMID : 18794886
- Nqo1: symbol NQO1; levels 0-1. NQO1   Nrf2 [1,max] ; positive Fact : KO/rescue successif de la cascade p62/Keap1/Nrf2/Nqo1/P53 avec des siRNA et des expressions ectopic. Il y a bien un ARE dans le promoter de Nqo1. Nrf2 augmente l'expression de Nqo1. Organism : HCT116 Confidence : 7.5/10 "Persistent expression of Nqo1 by p62-mediated Nrf2 activation facilitates p53-dependent mitotic catastrophe" PMID : 21821009
- LKB1: symbol STK11; levels 0-1. STK11  Fact : LKB1 is phosphorilated by ATM during ROS (H2O2) exposure.  Organism : HEK293; MEF Confidence : 7.5 "ATM signals to TSC2 in the cytoplasm to regulate mTORC1 in response to ROS" PMID: 20160076
- p38_alpha: symbol AHSA1; levels 0-1. AHSA1   LKB1 [1,max] ; positive Fact : p38 is phosphorilated (activated) in a LKB1 dependent manner when cells are subject to H2O2 stress. This activation is suspected to be mediated by MAP3Ks. Organism : MEF; HeLa Confidence : 7/10 "LKB1 reduces ROS-mediated cell damage via activation of p38" PMID : 25263448
- ATM: levels 0-1. ATM  ROS_high [1,max] ; positive Fact : the ATM-dependant repression of mTOR_C1 is activated in a dose-depdant manner by ROS Organism : HEK293; MEF Confidence : 7.5 "ATM signals to TSC2 in the cytoplasm to regulate mTORC1 in response to ROS" PMID: 20160076
- Ulk_Complexe: symbol Ulk_C; levels 0-1. Atg13 [1,max] ; positive "Autophagy, mitochondria and oxidative stress: cross-talk and redox signalling" PMID : 22187934  FIP200 [1,max] ; positive "Self-consumption: the interplay of autophagy and apoptosis" PMID : 24401948  Ulk1 [1,max] ; positive "Autophagy, mitochondria and oxidative stress: cross-talk and redox signalling" PMID : 22187934
- p21_CDKN1A_waf1: symbol p21; levels 0-1. CDKN1A   p53 [1,max] ; positive Fact : p21 is upregulated by p53 Organism : N/A Confidence : 9.9/10 "p53-Dependent and independent expression of p21 during cell growth, differentiation, and DNA damage" PMID : 7774811  FOXO [1,max] ; positive Fact : Forkhead binding element in p21 promoter, closely matching the FOXO subfamily binding site. Mutation in this site cancel the response to TGFB of this promoter. FOXO bind to the promoter after TGFB stimulation. Increase of p21 after TGFB stimulation is dependent of the binding of FOXO on its promoter. Organism : Hacat; DU145; PC3; U87MG; human primar
- p53_nuclear: symbol TP53_nuc; levels 0-1. TP53   Nqo1 [1,max] ; positive Fact : KO/rescue successif de la cascade p62/Keap1/Nrf2/Nqo1/P53 avec des siRNA et des expressions ectopic. Il y a bien un ARE dans le promoter de Nqo1. Nrf2 augmente l'expression de Nqo1. Organism HCT116 Personnal comment : Paper speaks of increased stabilisation and action of p53, so no actual indication of the compartiment of p53. Confidence : 7.5/10 "Persistent expression of Nqo1 by p62-mediated Nrf2 activation facilitates p53-dependent mitotic catastrophe" PMID : 21821009  Mdm2 [1,max] ; negative Fact : Ubiquitinilation of p53 by Mdm2 "p53 and autophagy in c
- FOXO: levels 0-1. FOXO*  Akt [1,max] ; negative Fact : Akt phosphorilate FOXO, Preventing it from entering the nucleus (FOXO is a transcription factor). Organism : CCL39 Personnal comment : Fact backed up by numerous other publications. Confidence : 9/10 "Akt promotes cell survival by phosphorylating and inhibiting a Forkhead transcription factor" PMID : 15084259  TGFB [1,max] ; positive Fact : FOXO bind to the promoter of p21 after TGFB stimulation. the TGFB activation of FOXO is indirect and would actually be mediated by Smad3 and Smad4. Organism : Hacat; DU145; PC3; U87MG; human primary keratinocytes confide
- mTor_C1: symbol MTOR; levels 0-1. Starvation [1,max] ; negative  "Autophagy, mitochondria and oxidative stress: cross-talk and redox signalling"  Raptor [1,max] ; negative Fact : Phosphorilation of raptor by AMPK is necessary for the inhibition of mTOR kinase activity. Phosphorilated raptor coprecipitate with mTOR. Organism : HEK293, C2C12 Confidence : 8/10 "AMPK phosphorylation of raptor mediates a metabolic checkpoint" PMID : 18439900  RagD [1,max] ; positive Fact : The Rag proteins are likely to be activators of mTORC1. However, it seems that RagC is actually the key player, and interacts with raptor. Organism : HEK293 Pers
- Atg13: symbol ATG13; levels 0-1. ATG13   mTor_C [1,max] ; negative Fact : inhibiting phosphorilation of ATG13 "Autophagy, mitochondria and oxidative stress: cross-talk and redox signalling" PMID : 22187934 "Autophagy regulation by nutrient signaling" PMID: 24343578
- FIP200: symbol RB1CC1; levels 0-1. RB1CC1   p53_cyto [1,max] ; negative Fact : TP53 interacts with RB1CC1.  "Self-consumption: the interplay of autophagy and apoptosis" PMID : 24401948 "p53 inhibits autophagy by interacting with the human ortholog of yeast Atg17, RB1CC1/FIP200" PMID: 21775823
- p53_cyto: symbol TP53_cyto; levels 0-1. TP53  Mdm2 [1,max] ; negative Fact : Mdm2 permet l'ubiquitination de p53.  Organism : Mouse macrophages Personnal comment : L'inhibition de mdm2 entraine ainsi une augmentation de la forme cytosolique de p53 mais pas forcement de sa forme nucléaire. Confidence : 8.5/10 "Transcription factor Nrf2 maintains the basal expression of Mdm2: An implicationof the regulation of p53 signaling by Nrf2" PMID : 21211512 "p53 and autophagy in cancer: Guardian of the genome meets guardian of the proteome" PMID : 21112207  Nqo1 [1,max] ; positive Fact : Paper speaks of increased stabilisation and action of p5
- Ulk1: symbol ULK1; levels 0-1. ULK1   AMPK [1,max] ; positive "Autophagy, mitochondria and oxidative stress: cross-talk and redox signalling" PMID : 22187934  mTor_C [1,max] ; negative fact : inhibiting phosphorilation (ser757) "Role of AMPK-mTOR-Ulk1/2 in the Regulation of Autophagy: Cross Talk, Shortcuts, and Feedbacks" PMID : 22025673 "Autophagy regulation by nutrient signaling" PMID: 24343578  TRAF6 [1,max] ; positive Fact : The ubiquitinilation by TRAF6 on Lys63 increas the stability and activity of Ulk1. It also facilitate its self association Organism : HEK29; MEF Confidence : 8/10 "mTOR inhibits autophagy by control
- AMPK: symbol PRKA; levels 0-1. [CORRECTED 2026-09: Growth_factor clause sign inverted to !Growth_factor - the model's own citation (PMID 21613612, "Serum starvation: caveat emptor") describes AMPK activation under serum STARVATION, i.e. absence of growth factor, not its presence.] PRKA*  ATP_low [1,max] ; positive Fact : 2DG (respiratory chain uncoupling chemical) treatment induce the phosphorilation of AMPK, hence an increase of its activity. Organism : HEK293; C2C12 Personnal comment : The energy sensing role of AMPK is well documented and an broadly accepted fact. Confidence : 9/10 "TSC2 mediates cellular energy response
- PERK: symbol EIF2AK3; levels 0-1. [CORRECTED 2026-09: removed the unconditional MYC branch (unsourced - no PMID, unlike the ER_stress clause which has 3) - it made growth-factor-only conditions deterministically apoptotic via unconditional PERK/CHOP activation.] EIF2AK3   ER_stress [1,max] ; positive Fact : Er_stress activate EIF2AK3(PERK) "Calcium homeostasis and ER stress in control of autophagy in cancer cells" PMID: 25821797 "Nrf2-Keap1 defines a physiologically important stress response mechanism" PMID : 15519281 "Mechanisms of ER Stress-Mediated Mitochondrial Membrane Permeabilization" PMID: 20169117  cMyc [1,max] ; posi
- Raptor: symbol RPTOR; levels 0-1. RPTOR   AMPK [1,max] ; positive Fact : Raptor present an AMPK specific phosphorilation site. Activation of AMPK induce phosphorilation (activation) of raptor in-vivo. Organism : HEK293, C2C12 Confidence : 8/10 "AMPK phosphorylation of raptor mediates a metabolic checkpoint" PMID : 18439900  Ulk1 [1,max] ; negative "Role of AMPK-mTOR-Ulk1/2 in the Regulation of Autophagy: Cross Talk, Shortcuts, and Feedbacks" PMID : 22025673  RagA-B [1,max] ; positive Fact : RagA and B proteins, when bound with GTP, interact with raptor, hence recruting the mTor-Raptor complexe to the lysosome (Rag proteins are
- TSC2_C: symbol TSC2; levels 0-1. TSC2 /TSC1  AMPK [1,max] ; positive Fact : 2DG treatment (see AMPK node) induce TSC2 phosphorilation, but not when AMPK is knockdown. Also, TSC2 possesses AMPK phosphorilation sites. Personnal comment : Knock downs performed with siRNA. Confidence : 7/10 "TSC2 mediates cellular energy response to control cell growth and survival" PMID : 14651849  Akt [1,max] ; negative "The PTEN–PI3K pathway of feedbacks and cross-talks" PMID : 18794886  p53_nuc [1,max] ; positive Fact : TSC2 transcription upregulated by p53 "Regulation of autophagy by stress-responsive transcription factors" PMID : 23726895
- AMBRA1: levels 0-1. AMBRA1   Ulk1 [1,max] ; positive Fact : Phosphorilation by ULK1 detach AMBRA1 from its cytosqueleton docking site, hence recruiting it to the "Exocyst".  Organism : HEK293; MEF Confidence  : 7/10  mTor_C1 [1,max] ; negative Fact : inactivating phosphorilation by mTor_C1 on Ser52 Organism : HEK293; MEF Confidence  : 8/10 "mTOR inhibits autophagy by controlling ULK1 ubiquitylation, self-association and function through AMBRA1 and TRAF6" PMID : 23524951 "mTOR, AMBRA1, and autophagy : An intricate relationship" PMID : 23907135 "Role of AMPK-mTOR-Ulk1/2 in the Regulation of Autophagy: Cross Talk, S
- Mdm2: symbol MDM2; levels 0-1. MDM2  Nrf2 [1,max] ; positive Fact : Mdm2 possède un element ARE dans son premier intron. Son expression et son activité BASALE seulement sont corrélées avec l'expression de Nrf2. Organism : Mouse macrophages Confidence : 7.5/10 "Transcription factor Nrf2 maintains the basal expression of Mdm2: An implicationof the regulation of p53 signaling by Nrf2" PMID : 21211512  Akt [1,max] ; negative "The PTEN-PI3K pathway: of feedbacks and cross-talks" PMID : 18794886  p53_nuc [1,max] ; positive Fact : p53 is a transcription factor of Mdm2 "p53 and autophagy in cancer: Guardian of the genome meets guar
- Bcl2_BECN1_complexe: symbol BCL2_BECN1_C; levels 0-1. BCL2   p62 [1,max] ; negative Fact : p62 co-ip avec Bcl-2, l'expression protéique de LC3-II est corrélé avec elle de p62 Personnal comment : SiRNA knock downs et Co-ip non croisé (antiBcl-2 only) sur Hela et HEK293. Les knock down sont tout ou rien, on aurait aimé voir un gradient (Surtout que leur SiRNA semble totalement anhihiler l'expression de leur coble, ce qui est bizar pour du siRNA). Confidence : 4/10 "Bcl-2-dependent upregulation of autophagy by sequestosome 1/p62 in vitro" PMID : 23564079   Noxa [1,max] ; negative Bax [1,max] ; negative Puma [1,max] ; negative Fact : These factors co
- Beclin1: symbol BECN1; levels 0-1. BECN1   BCL2_C [1,max] ; negative "Self-consumption: the interplay of autophagy and apoptosis" PMID : 24401948  Ulk_C [1,max] ; positive Fact : Ulk-1 (and Ulk-2) phosphorilate Beclin-1 in amino-acid starvation conditions. This phosphorilation is critical for the production of PI3P by the Beclin-1_VPS34_Atg14L/UVRAG complexes at the forming phagophore. This phosphorilation only affect Beclin-1_VSP34_Atg14L/UVRAG complexes, but not Beclin-1_VPS34 complexes. Organism : Mouse Embrionic Fibroblast; C. Elegans Confidence : 8/10 "ULK1 induces autophagy by phosphorylating Beclin-1 and activating VPS34
- Akt: symbol AKT1; levels 0-1. AKT*  PIK3CA [1,max] ; positive PPP2RA [1,max] ; negative MTOR_C2 [1,max] ; positive "The PTEN–PI3K pathway of feedbacks and cross-talks" PMID : 18794886
- PI3K_C1: symbol PIK3CA; levels 0-1. PIK3CA   PTEN [1,max] ; negative PDGFRA-B [1,max] ; positive IRS1 [1,max] ; positive "The PTEN–PI3K pathway of feedbacks and cross-talks" PMID : 18794886  IKBKB [1,max] ; negative Fact : Direct inhibitory phosphorilation of the PIK3R1 subunit "Regulation of autophagy by stress-responsive transcription factors" PMID : 23726895  RAS [1,max] ; positive GAB [1,max] ; positive RTK [1,max] ; positive Fact : PI3K can be activated either by direct binding to activated RTK, binding to GAP, or by activated RAS. "RAS Interaction with PI3K: More Than Just Another Effector Pathway" PMID : 21779497
- RagA_and_B: symbol RRAGA; levels 0-1. RRAGA   AA_Starvation [1,max] ; positive AA [1,max] ; negative Fact : RagA and B proteins, when bound with GTP, interact with raptor, hence recruting the mTor-Raptor complexe to the lysosome (Rag proteins are bound to the lysosome), where mTor is activated (by Rheb). Rag are GTPases, so when they bound GTP, they lyse it to GDP then dissociate from it. It is uspected that Sestrins regulate the activation of mTor through RagA and B proteins because they prevent the dissociation of GDP from RagA and B, hence decreasing the Rag-GTP/Rag-GDP ratio (hence eventually inhibiting mTor_C1). The activity
- Atg14L: symbol ATG14; levels 0-1. ATG14  Beclin1 [1,max] ; positive Fact : Atg14L Must be in complexe with Beclin1 and VSP34 to recruit Beclin at the forming phagophore, hence allowing it to be phosphorilated by the Ulk complexe. Organism : Mouse Embrionic Fibroblast; C. Elegans Confidence : 8/10 "ULK1 induces autophagy by phosphorylating Beclin-1 and activating VPS34 lipid kinase" PMID : 23685627  FOXO [1,max] ; positive Fact : Transcription activation of ATG14 by FOXO1 "Regulation of autophagy by stress-responsive transcription factors" PMID : 23726895
- VPS34: symbol PIK3C3; levels 0-1. PIK3C3   Atg14L [1,max] ; positive Beclin1 [1,max] ; positive Fact : VPS34 produces PI3P specifically for the elongation of the autophagosome when in complexe with activated Beclin-1 and Atg14L Organism : Mouse Embrionic Fibroblast; C. Elegans Confidence : 8/10 "ULK1 induces autophagy by phosphorylating Beclin-1 and activating VPS34 lipid kinase" PMID : 23685627  KIAA0226 [1,max] ; negative UVRAG [1,max] ; positive "The Beclin 1-VPS34 complex--at the crossroads of autophagy and beyond" PMID : 20356743  Rab5 [1,max] ; positive "Maturation of autophagosomes and endosomes: A key role for Rab7" PM
- Rab7: symbol RAB7A; levels 0-1. RAB7A   UVRAG [1,max] ; positive "The Beclin 1-VPS34 complex--at the crossroads of autophagy and beyond" PMID : 20356743  Mon1_Ccz1_C [1,max] ; positive Fact : Mon1_Ccz1_C activate a GEF (VPS39 ?) of Rab7 and displaces Rabex5, thus inactivating Rab5. It also controls the localisation of Rab7 on the late endosomes (and autophagosomes ?). "Maturation of autophagosomes and endosomes: A key role for Rab7" PMID : 23220125
- UVRAG_Free: symbol UVRAG; levels 0-1. UVRAG  PIK3C3 [1,max] ; positive Fact : UVRAG interacts with PIK3C3 on the autophagosome membrane "Maturation of autophagosomes and endosomes: A key role for Rab7" PMID : 23220125
- PI3P: levels 0-1. VSP34 [1,max] ; positive Fact : VPS34 produces PI3P specifically for the elongation of the autophagosome when in complexe with activated Beclin-1 and Atg14L Organism : Mouse Embrionic Fibroblast; C. Elegans Confidence : 8/10 "ULK1 induces autophagy by phosphorylating Beclin-1 and activating VPS34 lipid kinase" PMID : 23685627
- LC3-II: symbol MAP1LC3A_II; levels 0-1. MAP1LC3A   LC3-I [1,max] ; positive Atg3 [1,max] ; positive Fact : Once LC3-1 is recruited to the PAS thanks to its interaction with Atg3, LC3-1 is lipidated (due to the high concentration of PE at the PAS). This lipidation is critical for the elongation of the forming phagophore.  "Dynamics and diversity in autophagy mechanisms: lessons from yeast" PMID : 19491929 "Biology and trafficking of ATG9 and ATG16L1, two proteins that regulate autophagosome formation" PMID : 23669359  PKA [1,max] ; negative Fact : PKA phosphorilate LC3 on Ser 12, preventing its lipidation. Organism : SH-SY5Y (mammal)
- Atg3: symbol ATG3; levels 0-1. ATG3  Atg7 [1,max] ; positive Atg16L_Atg5_Atg12 [1,max] ; positive Fact : Atg3 is bound to LC3-I thanks to Atg7. Then it interacts with Atg12 from the Atg5/Atg12Atg/16L complexe, hence it is dragged along with this complexe and recruit LC3-I to the PAS. "Biology and trafficking of ATG9 and ATG16L1, two proteins that regulate autophagosome formation" PMID : 23669359
- S6K: symbol RPS6KB1; levels 0-1. RPS6KB1   mTor_C [1,max] ; positive "The PTEN-PI3K pathway: of feedbacks and cross-talks" PMID : 18794886
- IRS1: levels 0-1. IRS1   S6K [1,max] ; negative "The PTEN-PI3K pathway: of feedbacks and cross-talks" PMID : 18794886  Insuline [1,max] ; positive Fact : IRS1 is activated by binding of insuline to its receptor "RAS Interaction with PI3K: More Than Just Another Effector Pathway" PMID : 21779497
- PTEN: levels 0-1. PTEN  ROCK [1,max] ; positive NEDD4-1 [1,max] ; negative "The PTEN–PI3K pathway of feedbacks and cross-talks" PMID : 18794886  p53_nuc [1,max] ; positive Fact : PTEN transcription upregulated by p53 "Regulation of autophagy by stress-responsive transcription factors" PMID : 23726895
- Autophago_synthesis: symbol Atphgo_form; levels 0-1. PI3P [1,max] ; positive "The Beclin 1-VPS34 complex--at the crossroads of autophagy and beyond" PMID : 20356743 LC3-II [1,max] ; positive "Dynamics and diversity in autophagy mechanisms: lessons from yeast" PMID : 19491929
- Autophagosome_maturation: symbol Atphgo_mat; levels 0-1. Rubicon [1,max] ; negative Rab7 [1,max] ; positive "The Beclin 1-VPS34 complex--at the crossroads of autophagy and beyond" PMID : 20356743
- Rheb: symbol RHEB; levels 0-1. RHEB   Akt [1,max] ; negative TSC2_C [1,max] ; negative "The PTEN-PI3K pathway: of feedbacks and cross-talks" PMID : 18794886
- FKBP38: symbol FKBP8; levels 0-1. FKBP8   Rheb [1,max] ; negative "The PTEN-PI3K pathway: of feedbacks and cross-talks" PMID : 18794886
- PP2A: symbol PPP2R; levels 0-1. PPP2R*  FOXO [1,max] ; positive Fact : direct inhibition by FOXO members "The PTEN–PI3K pathway of feedbacks and cross-talks" PMID : 18794886
- PDGFRA_and_B: symbol PDGFRA; levels 0-1. PDGFRA; PDGFRB   mTor_C [1,max] ; negative Fact: Transcriptionnal regulation "The PTEN–PI3K pathway of feedbacks and cross-talks" PMID : 18794886
- eIF4E: symbol EIF4E; levels 0-1. EIF4E   4EBP1 [1,max] ; negative "The PTEN–PI3K pathway of feedbacks and cross-talks" PMID : 18794886
- RhoA: symbol RHOA; levels 0-1. RHOA   PI3K_C1 [1,max] ; negative "The PTEN–PI3K pathway of feedbacks and cross-talks" PMID : 18794886
- ROCK: levels 0-1. ROCK*  RhoA [1,max] ; positive "The PTEN–PI3K pathway of feedbacks and cross-talks" PMID : 18794886
- NEDD4-1: symbol NEDD4; levels 0-1. NEDD4   PI3K_C1 [1,max] ; positive "The PTEN–PI3K pathway of feedbacks and cross-talks" PMID : 18794886
- 4E-BP1: symbol EIF4EBP1; levels 0-1. EIF4EBP1  mTor_C1 [1,max] ; positive "The PTEN–PI3K pathway of feedbacks and cross-talks" PMID : 18794886
- TRAF6: levels 0-1. TRAF6   AMBRA1 [1,max] ; positive Fact : AMBRA1 (when in complexe with Ulk1) interact with TRAF6, allowing Ulk1 ubiquitinilation on Lys 63 by TRAF6.  Organism : HEK293; MEF Confidence : 8/10 "mTOR inhibits autophagy by controlling ULK1 ubiquitylation, self-association and function through AMBRA1 and TRAF6" PMID : 23524951 "mTOR, AMBRA1, and autophagy : An intricate relationship" PMID : 23907135  A20 [1,max] ; negative Fact : A20 deubiquitinilated TRAF6, hence inhibiting it. Organism : HEK293; RAW 264.7 Confidence : 8/10 "TRAF6 and A20 regulate lysine 63-linked ubiquitination of Beclin-1 to con
- TFEB: levels 0-1. TFEB   mTor_C [1,max] ; negative "mTOR, AMBRA1, and autophagy : An intricate relationship" PMID : 23907135  MAP3K [1,max] ; negative Fact : Phosphorilation on S142 by MAP3K prevent TFEB from going into the nucleus "A Non-canonical MEK_ERK Signaling Pathway Regulates Autophagy via Regulating Beclin 1" PMID : 19520853
- cMyc: symbol MYC; levels 0-1. MYC  AMBRA1 [1,max] ; negative Fact : This is an indirect inhibition. AMBRA1 activate the specific dephosphorilation (inactivation) of cMyc by activating PP2A (a phosphatase, wich is specifically directed toward cMyc when activated by AMBRA1). Organism : HEK293; MEF Confidence : 6.5/10 "AMBRA1 links autophagy to cell proliferation and tumorigenesis by promoting c-Myc dephosphorylation and degradation" PMID : 25438055   GSK3A [1,max] ; negative MAP3K [1,max] ; positive http://arn.elte.hu/protein/P01106
- Mon1_Ccz1_C: symbol MON1A; levels 0-1. MON1A; CCZ1   PI3P [1,max] ; positive Fact : Hypothetically, MON1A binds to endosomes that have high PI3P concentration, allowing the Rab5/Rab7 transition by froming a complexe with Ccz1. "Maturation of autophagosomes and endosomes: A key role for Rab7" PMID : 23220125
- Atg16L_Atg5_Atg12: levels 0-1. PI3P [1,max] ; positive Fact : The formation of the Atg5/Atg12/Atg16L complexe (2:2:2 stochiometry) allow revealing the membrane interacting region of Atg5. Also, this complexe seems to be attracted to the PI3P produced by the VSP34 at the PAS. "Biology and trafficking of ATG9 and ATG16L1, two proteins that regulate autophagosome formation" PMID : 23669359  IKBKB [1,max] ; positive Fact : transactivation of ATG5 stimulated by IKBKB (indepedant of RELA) "Regulation of autophagy by stress-responsive transcription factors" PMID : 23726895  FOXO [1,max] ; positive Fact : Transcription activation o
- NFκB: symbol NFkappaB; levels 0-1. I_kappa_B [1,max] ; negative "KrasG12D-Induced IKK2_β_NF-κB Activation by IL-1α and p62 Feedforward Loops Is Required for Development of Pancreatic Ductal Adenocarcinoma" PMID : 22264792
- IKBKB: levels 0-1. [CORRECTED 2026-09: added TNF_R_or_DR as an alternative activator - TNFR/death-receptor engagement activates IKK independently of the autophagy TRAF6 branch (Micheau & Tschopp 2003).] IKBKB   TRAF6 [1,max] ; positive "KrasG12D-Induced IKK2_β_NF-κB Activation by IL-1α and p62 Feedforward Loops Is Required for Development of Pancreatic Ductal Adenocarcinoma" PMID : 22264792
- IκB: symbol NFKBIA; levels 0-1. IKK2 [1,max] ; negative "KrasG12D-Induced IKK2_β_NF-κB Activation by IL-1α and p62 Feedforward Loops Is Required for Development of Pancreatic Ductal Adenocarcinoma" PMID : 22264792
- Autop_digestion: levels 0-1
- pRB: levels 0-1. p21 [1,max] ; positive Fact : p21 inhibit the cyclin dependent kinase that inhibit pRB "p53 and autophagy in cancer: guardian of the genome meets guardian of the proteome" PMID : 21112207
- Cell_cycle: levels 0-1. pRB [1,max] ; negative Fact : As long as pRB is active, the cell cycle is reversibly stopped. "p53 and autophagy in cancer: guardian of the genome meets guardian of the proteome" PMID : 21112207
- Bax: symbol BAX; levels 0-1. NFkappaB [1,max] ; negative Fact : downregulation of transcription by NFkappaB "Regulation of autophagy by stress-responsive transcription factors" PMID : 23726895  BCL2 [1,max] ; negative Fact : BCL2 prevent the pro-apoptotic activity of other Bcl-2 like proteins (BAX and BAK) "Apoptosis Regulation at the Mitochondrial Outer Membrane" PMID: 24453042  BCL2L11 [1,max] ; positive Fact : Simple depletion of BCL-2 isn't enough to induce MOMP. BAX must also be activated by Bim or Bid in order to trigger MOMP. BID [1,max] ; positive Fact : BID is cleaved by caspase 8, and its cleaved form can activa
- Puma: symbol BBC3; levels 0-1. Atphgo_mat [1,max] ; negative Fact : When autophagy increase, BBC3 level decrease "Autophagy controls the kinetics and extent of mitochondrial apoptosis by regulating PUMA levels" PMID: 24685133  mRNA_BBC3 [1,max] ; positive "Sp1 is involved in H2O2-induced PUMA gene expression and apoptosis in colorectal cancer cells" PMID: 18811981 "Sp1 and p73 activate PUMA following serum starvation" PMID: 18579560
- Mitoch permeability: symbol MOMP; levels 0-1. Bax [1,max] ; positive "Apoptosis Regulation at the Mitochondrial Outer Membrane" PMID : 24453042 "BH3-only proteins: a 20-year stock-take" PMID: 25565426  cMyc [1,max] ; positive Fact : cMyc seems to induce the release of Cyt_c through MOMP in a Bid dependent manner. "Self-consumption: the interplay of autophagy and apoptosis" PMID : 24401948  PARKIN [1,max] ; negative VPS34 [1,max] ; negative Ulk_C [1,max] ; negative LC3-II [1,max] ; negative Fact : PARKIN target the defective mitochondry for mitophagy, hence removing it for the cytoplasm. "Self-consumption: the interplay of autophagy and ap